5-methoxybenzimidazole biosynthesis (anaerobic) (MetaCyc pathway; reactions matched in BKMS-react)

1. Aminoimidazole ribotide + S-Adenosyl-L-methionine + Reduced acceptor <=> 5-Hydroxybenzimidazole + 5'-Deoxyadenosine + L-Methionine + Formate + Ammonia + Orthophosphate + Acceptor
   enzyme: 5-hydroxybenzimidazole synthase (EC 4.1.99.23)
   note: natural substrates, generic
   ids: MetaCyc RXN-17122
2. S-Adenosyl-L-methionine + 5-Hydroxybenzimidazole <=> S-Adenosyl-L-homocysteine + 5-Methoxybenzimidazole
   enzyme:  (EC 2.1.1);  (EC 2.1.1.M9)
   note: natural substrates
   ids: MetaCyc RXN-17123
Gene names in square brackets are Swiss-Prot proteins with that EC number.